2-aminomalonyl-semialdehyde-PCP (cpd37078) in ModelSEED biochemistry

formula C17H29N4O10PR2S, charge 0; SMILES *[NH2+][C@@H](COP(=O)([O-])OCC(C)(C)[C@@H](O)C(=O)NCCC(=O)NCCSC(=O)[C@@H](N)C=O)C(*)=O

Synonyms: a 2-aminomalonyl semialdehyde-[L-seryl-carrier protein]

MetaCyc 2-aminomalonyl-semialdehyde-PCP

Formed in:
- NAD + Seryl-Seryl-Carrier-Proteins <=> NADH + 2 H+ + 2-aminomalonyl-semialdehyde-PCP (rxn44096)
Consumed in:
- H2O + FAD + 2-aminomalonyl-semialdehyde-PCP <=> FADH2 + Aminomalonyl-PCP (rxn42195)